1-hexadecanoyl-2,3-di-(9Z)-octadecenoyl-sn-glycerol + 9-hydroxy-octadecanoate = 9-hexadecanoyloxy-octadecanoate + 2,3-di-(9Z)-octadecenoyl-sn-glycerol
Rhea reaction RHEA:75015

Participants:
- 1-hexadecanoyl-2,3-di-(9Z)-octadecenoyl-sn-glycerol [1-palmitoyl-2,3-dioleoyl-sn-glycerol]: CHEBI:75847; formula C55H102O6, charge 0; SMILES CCCCCCCC/C=C\CCCCCCCC(=O)OC[C@@H](COC(=O)CCCCCCCCCCCCCCC)OC(=O)CCCCCCC/C=C\CCCCCCCC
- 9-hydroxy-octadecanoate [9-hydroxyoctadecanoate]: CHEBI:136286; formula C18H35O3, charge -1; SMILES CCCCCCCCCC(O)CCCCCCCC(=O)[O-]
- 9-hexadecanoyloxy-octadecanoate [9-PAHSA(1−)]: CHEBI:83670; formula C34H65O4, charge -1; SMILES CCCCCCCCCCCCCCCC(=O)OC(CCCCCCCCC)CCCCCCCC(=O)[O-]
- 2,3-di-(9Z)-octadecenoyl-sn-glycerol [2,3-dioleoyl-sn-glycerol]: CHEBI:75824; formula C39H72O5, charge 0; SMILES CCCCCCCC/C=C\CCCCCCCC(=O)OC[C@@H](CO)OC(=O)CCCCCCC/C=C\CCCCCCCC
Reaction SMILES (left to right): CCCCCCCC/C=C\CCCCCCCC(=O)OC[C@@H](COC(=O)CCCCCCCCCCCCCCC)OC(=O)CCCCCCC/C=C\CCCCCCCC.CCCCCCCCCC(O)CCCCCCCC(=O)[O-]>>CCCCCCCCCCCCCCCC(=O)OC(CCCCCCCCC)CCCCCCCC(=O)[O-].CCCCCCCC/C=C\CCCCCCCC(=O)OC[C@@H](CO)OC(=O)CCCCCCC/C=C\CCCCCCCC
Status: approved, chemically balanced.
Specific form of: 9-hydroxy-octadecanoate + a triacylglycerol = 9-(acyloxy)-octadecanoate + a 2,3-diacyl-sn-glycerol (RHEA:77983)

Enzymes curated in Swiss-Prot (4 proteins, 4 organisms):
- Homo sapiens (Human): PNPLA2, Patatin-like phospholipase domain-containing protein 2 (Q96AD5; experimental; PMID:35676490)
- Mus musculus (Mouse): Pnpla2, Patatin-like phospholipase domain-containing protein 2 (Q8BJ56; experimental; PMID:35676490)
- Bos taurus (Bovine): PNPLA2, Patatin-like phospholipase domain-containing protein 2 (Q2KI18; by similarity)
- Rattus norvegicus (Rat): Pnpla2, Patatin-like phospholipase domain-containing protein 2 (P0C548; by similarity)

Literature: PMID:35676490
